DLD (Homo sapiens): relations recorded in PathBank
Pathway Commons derived these pairs by rule from the database's reactions. Any PMIDs belong to those reactions, and may not test the pair.

DLD catalyses a step that follows the step catalysed by AGXT; ALDH4A1 [PMID 454616, 1542694, 2088925, 12372595, 15663181, 16436377]; CRAT [PMID 1429740, 1542694, 2365818, 2914958, 3718468, 3759988 and 5 more]; GLYAT [PMID 657530, 931988, 1429740, 1542694, 2188967, 2365818 and 24 more]; GPAM [PMID 2365818, 3718468, 9621512]; GPT; GPT2 [PMID 11863375, 12651851, 19360321, 21908116]; MDH2; NMNAT3; OAT [PMID 1542694, 1737786, 6819292, 9514741, 24495017, 25210035 and 2 more]; PPT1; SLC25A11 [PMID 1542694, 14598172].
DLD catalyses a step that precedes the step catalysed by ALDH4A1; CRAT [PMID 3759988, 12372595, 16436377]; MDH2; OXCT1 [PMID 1542694, 8076640, 8751852, 10964512, 11756565, 30929736 and 1 more]; SOD1; SOD2; SOD3.